MNXR111923: R08377

Reaction: azadirachtin A (MNXM10763) = Euphol (MNXM7344)
Not balanced or not checked.
Compounds:
- azadirachtin A (MNXM10763; chebi:2942), C35H44O16, charge 0, SMILES C/C=C(\C)C(=O)O[C@H]1C[C@@H](OC(C)=O)[C@@]2(C(=O)OC)CO[C@H]3[C@@H](O)[C@@](C)([C@]45O[C@@]4(C)[C@H]4C[C@@H]5O[C@@H]5OC=C[C@@]54O)[C@H]4[C@]1(CO[C@]4(O)C(=O)OC)[C@@H]32
- Euphol (MNXM7344; chebi:4940), C30H50O, charge 0, SMILES CC(C)=CCC[C@@H](C)[C@@H]1CC[C@]2(C)C3=C(CC[C@@]12C)[C@@]1(C)CC[C@H](O)C(C)(C)[C@@H]1CC3

The same reaction in each source database:
- KEGG R08377: Euphol <=> Azadirachtin A
- ModelSEED rxn11888 (R08377): Euphol = Azadirachtin
